A mathematical model


Rules and equations
- d(dCdx)/dt = vel / D * dCdx * 0.1
- d(C)/dt = dCdx
- OsmPr = delay(C, time - L) * 19.34
- analyticSolution = C0 * exp(vel * time / D * 0.1)

Parameters
D = 1.4e-05 cm^2/sec; C mM; dCdx mM/mm; C0 = 1 mM; L = 5 mm; vel = 0.0001 cm/sec

Initial assignments
- C = C0
- dCdx = vel * C0 / D * 0.1

This is Concen_Polarization_0 (Physiome JSim model).



MODEL NUMBER: 0127 MODEL NAME: Concen_Polarization SHORT DESCRIPTION: When flow of solute in a solution under pressure is retarded so that its flux across a membrane is slower than the solvent flux, it accumulates on the upstream side of the membrane. This "polarization" retards solvent flow osmotically. ----------------------------------------------------------------------------- C O N C E N T R A T I O N P O L A R I Z A T I O N M O D E L ----------------------------------------------------------------------------- ----------------------------------------------------------------------------- NOTES FOR C O N C E N. P O L A R I Z A T I O N M O D E L ----------------------------------------------------------------------------- Another way to do this: A solution using MAPLE. Paste this directly into MAPLE:
eq1:= 0=-diff(C(x),x)*v+Dx*diff(C(x),x$2); bc:=0=-v*C0+Dx*D(C)(0), C(0)=C0; dsolve( {eq1,bc},{C(x)})
and you will get vx C(x) = C0 exp(----) Dx
This works in MAPLE 10 (BC - 30 October 2007)
FIGURE: The Pipe Memb --------------------|------------- C0 --> vel C(x) %%| pure water -->vel --------------------|------------- 0 x --> L
DETAILED DESCRIPTION: Concentration polarization: From a solution of constant concentration C0 there is flow of the solution through a tube towards a filtering membrane at distance L from the inlet. The tube diameter doesn't matter and we consider only fluid velocity toward the membrane and diffusion of solute, both being one-dimensional normal to the membrane surface. The solute does NOT permeate, and therefore become concentrated above the membrane, creating a gradient in concentration, dCdx or C:x. The solute activity coefficient is assumed to remain constant at 1. The buildup in C(x) will retard solvent flow osmotically.unless pressure is raised to maintain flow.
SHORTCOMINGS/GENERAL COMMENTS: - Specific inadequacies or next level steps
KEY WORDS: Osmotic pressure, Polarization, Solute, Solvent, Filtration, Membrane, Transport Phsyiology, Diffusion
REFERENCES: Bassingthwaighte, JB. Transport in Biological Systems, Springer Verlag, New York, 2007.
REVISION HISTORY: Original Author : JBB Date: 06/12/07 Revised by: BCarlson Date:30oct07 : Add comments, clarify code Revised by: BEJ Date:07jun11 : Update comment format